Organism: Escherichia coli K-12 MG1655
Location: Periplasm
General function: Involved in transporter activity
Specific function: Part of the binding-protein-dependent transport system for glutamate and aspartate. Binds to both aspartate and glutamate

## Reactions
L-Glutamic acid + Adenosine triphosphate + Water + L-Glutamate => Adenosine diphosphate + Phosphate + Hydrogen ion + L-Glutamic acid + ADP
L-Aspartic acid + Adenosine triphosphate + Water => Adenosine diphosphate + Phosphate + Hydrogen ion + L-Aspartic acid + ADP

## Metabolites
Adenosine triphosphate; ADP; Hydrogen ion; L-Aspartic acid; L-Glutamate; Phosphate; Water

## Gene Ontology
Component: cell part; outer membrane-bounded periplasmic space; periplasmic space
Function: transporter activity
Process: establishment of localization; transport

## References
PMID 9278503, PMID 10493123, PMID 16738553, PMID 8905232, PMID 1091636, PMID 1091635

Protein: Glutamate/aspartate periplasmic-binding protein (gltI, b0655, UniProt P37902)